Pathway figure: Insights into Pancreatic Cancer Etiology from Pathway Analysis of Genome-Wide Association Study Data
Paper: Insights into Pancreatic Cancer Etiology from Pathway Analysis of Genome-Wide Association Study Data. Peng Wei, et al. PLoS One. 2012;7(10):e46887. PMC3464266, Figure 3
Possible Homo sapiens genes, matched automatically to the figure's text: OR13A1, F2RL3, NMUR1, OR11A1, OR1C1, OR13C3, GABRG1, OR10C1, OR14A16, CCKBR, CHRNB3, OR13C9, OPRK1, OR10G3, EDNRA, CHRM5, OR13F1, LPAR1, OR10P1, MYLK3, MAPK1, AKT3, GZMA, NEUROG3

Caption: The solid line and dashed line, respectively, shows the direct and indirect interactions between genes.
